Peptidyl-glycine alpha-amidating monooxygenase (gene PAM, UniProt P19021, HMDBP00252, locus 5q14-q21); also called PAL, PAM, PHM, Peptidyl-alpha-hydroxyglycine alpha-amidating lyase, Peptidylamidoglycolate lyase, Peptidylglycine alpha-hydroxylating monooxygenase

Organism: Homo sapiens
EC: 1.14.17.3, 4.3.2.5
Location: Isoform 4:Secreted
General function: Involved in monooxygenase activity
Specific function: Bifunctional enzyme that catalyzes 2 sequential steps in C-terminal alpha-amidation of peptides. The monooxygenase part produces an unstable peptidyl(2-hydroxyglycine) intermediate that is dismutated to glyoxylate and the corresponding desglycine peptide amide by the lyase part. C-terminal amidation of peptides such as neuropeptides is essential for full biological activity.
Domains: Cu2_monooxygen (PF01082), NHL (PF01436)

Reactions:
Peptidylglycine + Ascorbic acid + Oxygen = peptidyl(2-hydroxyglycine) + Dehydroascorbic acid + Water (experimental data)
Peptidylamidoglycolate = peptidyl amide + Glyoxylic acid (experimental data)

Associated metabolites:
Copper; Ascorbic acid (PMID 17570561, 16773376, 17002377); Oxygen; Water; Dehydroascorbic acid; Glyoxylic acid; Dodecanamide; Octanamide

Gene Ontology:
Biological process: response to drug; response to glucocorticoid stimulus; response to copper ion; response to hypoxia; cellular protein modification process; response to estradiol stimulus; central nervous system development; heart development; limb development; peptide metabolic process; response to pH
Cellular component: integral to membrane; extracellular region; perikaryon; secretory granule
Component: cell part; membrane
Function: ion binding; cation binding; metal ion binding; binding; catalytic activity; transition metal ion binding; oxidoreductase activity; monooxygenase activity; oxidoreductase activity, acting on paired donors, with incorporation or reduction of molecular oxygen, reduced ascorbate as one donor, and incorporation of one atom of oxygen; peptidylglycine monooxygenase activity; copper ion binding
Molecular function: copper ion binding; L-ascorbic acid binding; peptidylamidoglycolate lyase activity; peptidylglycine monooxygenase activity
Process: metabolic process; cellular process; cellular metabolic process; oxidation reduction; peptide metabolic process

References:
PMID 14702039, PMID 15489334, PMID 18669648, PMID 17081983, PMID 15372022, PMID 2357221, PMID 7999037, PMID 12699694, PMID 8144680